Selenium (part 3 of 5)
Gallus gallus, Comparative Toxicogenomics Database, MeSH D012643

- Selenium deficiency promotes the reaction [bisphenol A results in increased expression of GSDMD protein] (PMID 39095152)
- ursodoxicoltaurine inhibits the reaction [bisphenol A promotes the reaction [Selenium deficiency results in increased expression of GSDMD protein]] (PMID 39095152)
- ursodoxicoltaurine inhibits the reaction [Selenium deficiency promotes the reaction [bisphenol A results in increased expression of GSDMD protein]] (PMID 39095152)
- [Aflatoxin B1 co-treated with Selenium deficiency] results in decreased expression of GSTK1 protein (PMID 33348051)
- [Aflatoxin B1 co-treated with Selenium deficiency] results in decreased expression of GSTM2 protein (PMID 33348051)
- [Aflatoxin B1 co-treated with Selenium deficiency] results in increased expression of GSTT1L protein (PMID 33348051)
- [Aflatoxin B1 co-treated with Selenium deficiency] results in decreased expression of GYS2 protein (PMID 33348051)
- [Aflatoxin B1 co-treated with Selenium deficiency] results in decreased expression of HAAO protein (PMID 33348051)
- [Aflatoxin B1 co-treated with Selenium deficiency] results in decreased expression of HADH protein (PMID 33348051)
- [Aflatoxin B1 co-treated with Selenium deficiency] results in decreased expression of HAO1 protein (PMID 33348051)
- [Aflatoxin B1 co-treated with Selenium deficiency] results in decreased expression of HBAA protein (PMID 33348051)
- [Aflatoxin B1 co-treated with Selenium deficiency] results in increased expression of HECTD1 protein (PMID 33348051)
- [Aflatoxin B1 co-treated with Selenium deficiency] results in increased expression of HEXB protein (PMID 33348051)
- [Aflatoxin B1 co-treated with Selenium deficiency] results in decreased expression of HGD protein (PMID 33348051)
- [Aflatoxin B1 co-treated with Selenium deficiency] results in decreased expression of HMGCS1 protein (PMID 33348051)
- [Aflatoxin B1 co-treated with Selenium deficiency] results in decreased expression of HMGCS2 protein (PMID 33348051)
- Acetylcysteine inhibits the reaction [bisphenol A affects the reaction [Selenium deficiency results in decreased expression of HMOX1 protein]] (PMID 39095152)
- Acetylcysteine inhibits the reaction [Selenium deficiency affects the reaction [bisphenol A results in decreased expression of HMOX1 protein]] (PMID 39095152)
- bisphenol A inhibits the reaction [Selenium deficiency results in decreased expression of HMOX1 protein] (PMID 39095152)
- bisphenol A promotes the reaction [Selenium deficiency results in decreased expression of HMOX1 mRNA] (PMID 39095152)
- Selenium deficiency affects the reaction [bisphenol A results in decreased expression of HMOX1 protein] (PMID 39095152)
- Selenium deficiency promotes the reaction [bisphenol A results in decreased expression of HMOX1 mRNA] (PMID 39095152)
- ursodoxicoltaurine affects the reaction [bisphenol A affects the reaction [Selenium deficiency results in decreased expression of HMOX1 protein]] (PMID 39095152)
- ursodoxicoltaurine affects the reaction [Selenium deficiency affects the reaction [bisphenol A results in decreased expression of HMOX1 protein]] (PMID 39095152)
- [Aflatoxin B1 co-treated with Selenium deficiency] results in decreased expression of HNMT protein (PMID 33348051)
- [Aflatoxin B1 co-treated with Selenium deficiency] results in increased expression of HNRNPK protein (PMID 33348051)
- [Aflatoxin B1 co-treated with Selenium deficiency] results in increased expression of HOGA1 protein (PMID 33348051)
- [Aflatoxin B1 co-treated with Selenium deficiency] results in decreased expression of HPD protein (PMID 33348051)
- [Aflatoxin B1 co-treated with Selenium deficiency] results in decreased expression of HPS5 protein (PMID 33348051)
- [Aflatoxin B1 co-treated with Selenium deficiency] results in decreased expression of HSD17B10 protein (PMID 33348051)
- [Aflatoxin B1 co-treated with Selenium deficiency] results in decreased expression of HSD17B11 protein (PMID 33348051)
- [Aflatoxin B1 co-treated with Selenium deficiency] results in increased expression of HSD17B12 protein (PMID 33348051)
- [Aflatoxin B1 co-treated with Selenium deficiency] results in increased expression of HSP90AA1 protein (PMID 33348051)
- bisphenol A promotes the reaction [Selenium deficiency results in increased expression of HSP90AA1 mRNA] (PMID 37422542)
- bisphenol A promotes the reaction [Selenium deficiency results in increased expression of HSP90AA1 protein] (PMID 37422542)
- Selenium inhibits the reaction [Cadmium results in increased expression of HSP90B1] (PMID 25805271)
- [Aflatoxin B1 co-treated with Selenium deficiency] results in increased expression of HSPA4 protein (PMID 33348051)
- Acetylcysteine inhibits the reaction [[bisphenol A co-treated with Selenium deficiency] results in increased expression of HSPA5 protein] (PMID 39095152)
- Acetylcysteine inhibits the reaction [bisphenol A promotes the reaction [Selenium deficiency results in increased expression of HSPA5 mRNA]] (PMID 39095152)
- Acetylcysteine inhibits the reaction [Selenium deficiency promotes the reaction [bisphenol A results in increased expression of HSPA5 mRNA]] (PMID 39095152)
- belnacasan affects the reaction [[bisphenol A co-treated with Selenium deficiency] results in increased expression of HSPA5 protein] (PMID 39095152)
- belnacasan affects the reaction [bisphenol A promotes the reaction [Selenium deficiency results in increased expression of HSPA5 mRNA]] (PMID 39095152)
- belnacasan affects the reaction [Selenium deficiency promotes the reaction [bisphenol A results in increased expression of HSPA5 mRNA]] (PMID 39095152)
- [bisphenol A co-treated with Selenium deficiency] results in increased expression of HSPA5 protein (PMID 39095152)
- bisphenol A promotes the reaction [Selenium deficiency results in increased expression of HSPA5 mRNA] (PMID 35461921, 39095152)
- bisphenol A promotes the reaction [Selenium deficiency results in increased expression of HSPA5 protein] (PMID 35461921, 39095152)
- Selenium analog inhibits the reaction [Cadmium Chloride results in increased expression of HSPA5 mRNA] (PMID 37860879)
- Selenium analog inhibits the reaction [Cadmium Chloride results in increased expression of HSPA5 protein] (PMID 37860879)
- Selenium deficiency promotes the reaction [bisphenol A results in increased expression of HSPA5 mRNA] (PMID 35461921, 39095152)
- Selenium deficiency promotes the reaction [bisphenol A results in increased expression of HSPA5 protein] (PMID 35461921, 39095152)
- Selenium inhibits the reaction [Cadmium results in increased expression of HSPA5] (PMID 25805271)
- ursodoxicoltaurine inhibits the reaction [[bisphenol A co-treated with Selenium deficiency] results in increased expression of HSPA5 protein] (PMID 39095152)
- ursodoxicoltaurine inhibits the reaction [bisphenol A promotes the reaction [Selenium deficiency results in increased expression of HSPA5 mRNA]] (PMID 39095152)
- ursodoxicoltaurine inhibits the reaction [Selenium deficiency promotes the reaction [bisphenol A results in increased expression of HSPA5 mRNA]] (PMID 39095152)
- bisphenol A promotes the reaction [Selenium deficiency results in increased expression of HSPD1 mRNA] (PMID 37422542)
- bisphenol A promotes the reaction [Selenium deficiency results in increased expression of HSPD1 protein] (PMID 37422542)
- [Aflatoxin B1 co-treated with Selenium deficiency] results in increased expression of HSPG2 protein (PMID 33348051)
- [Aflatoxin B1 co-treated with Selenium deficiency] results in decreased expression of IARS protein (PMID 33348051)
- [Aflatoxin B1 co-treated with Selenium deficiency] results in decreased expression of IDH1 protein (PMID 33348051)
- [Aflatoxin B1 co-treated with Selenium deficiency] results in decreased expression of IDH2 protein (PMID 33348051)
- [Aflatoxin B1 co-treated with Selenium deficiency] results in decreased expression of IDH3B protein (PMID 33348051)
- [Aflatoxin B1 co-treated with Selenium deficiency] results in increased expression of IGSF9 protein (PMID 33348051)
- Selenium analog inhibits the reaction [Cadmium Chloride results in decreased expression of IL10 mRNA] (PMID 37860879)
- Selenium analog inhibits the reaction [Cadmium Chloride results in decreased expression of IL10 protein] (PMID 37860879)
- Acetylcysteine inhibits the reaction [bisphenol A promotes the reaction [Selenium deficiency results in increased expression of IL18 mRNA]] (PMID 39095152)
- Acetylcysteine inhibits the reaction [bisphenol A promotes the reaction [Selenium deficiency results in increased expression of IL18 protein]] (PMID 39095152)
- Acetylcysteine inhibits the reaction [Selenium deficiency promotes the reaction [bisphenol A results in increased expression of IL18 mRNA]] (PMID 39095152)
- Acetylcysteine inhibits the reaction [Selenium deficiency promotes the reaction [bisphenol A results in increased expression of IL18 protein]] (PMID 39095152)
- belnacasan inhibits the reaction [bisphenol A promotes the reaction [Selenium deficiency results in increased expression of IL18 mRNA]] (PMID 39095152)
- belnacasan inhibits the reaction [bisphenol A promotes the reaction [Selenium deficiency results in increased expression of IL18 protein]] (PMID 39095152)
- belnacasan inhibits the reaction [Selenium deficiency promotes the reaction [bisphenol A results in increased expression of IL18 mRNA]] (PMID 39095152)
- belnacasan inhibits the reaction [Selenium deficiency promotes the reaction [bisphenol A results in increased expression of IL18 protein]] (PMID 39095152)
- bisphenol A promotes the reaction [Selenium deficiency results in increased expression of IL18 mRNA] (PMID 39095152)
- bisphenol A promotes the reaction [Selenium deficiency results in increased expression of IL18 protein] (PMID 39095152)
- Selenium deficiency promotes the reaction [bisphenol A results in increased expression of IL18 mRNA] (PMID 39095152)
- Selenium deficiency promotes the reaction [bisphenol A results in increased expression of IL18 protein] (PMID 39095152)
- ursodoxicoltaurine inhibits the reaction [bisphenol A promotes the reaction [Selenium deficiency results in increased expression of IL18 mRNA]] (PMID 39095152)
- ursodoxicoltaurine inhibits the reaction [bisphenol A promotes the reaction [Selenium deficiency results in increased expression of IL18 protein]] (PMID 39095152)
- ursodoxicoltaurine inhibits the reaction [Selenium deficiency promotes the reaction [bisphenol A results in increased expression of IL18 mRNA]] (PMID 39095152)
- ursodoxicoltaurine inhibits the reaction [Selenium deficiency promotes the reaction [bisphenol A results in increased expression of IL18 protein]] (PMID 39095152)
- Acetylcysteine inhibits the reaction [bisphenol A promotes the reaction [Selenium deficiency results in increased expression of IL1B mRNA]] (PMID 39095152)
- Acetylcysteine inhibits the reaction [bisphenol A promotes the reaction [Selenium deficiency results in increased expression of IL1B protein]] (PMID 39095152)
- Acetylcysteine inhibits the reaction [Selenium deficiency promotes the reaction [bisphenol A results in increased expression of IL1B mRNA]] (PMID 39095152)
- Acetylcysteine inhibits the reaction [Selenium deficiency promotes the reaction [bisphenol A results in increased expression of IL1B protein]] (PMID 39095152)
- belnacasan inhibits the reaction [bisphenol A promotes the reaction [Selenium deficiency results in increased expression of IL1B mRNA]] (PMID 39095152)
- belnacasan inhibits the reaction [bisphenol A promotes the reaction [Selenium deficiency results in increased expression of IL1B protein]] (PMID 39095152)
- belnacasan inhibits the reaction [Selenium deficiency promotes the reaction [bisphenol A results in increased expression of IL1B mRNA]] (PMID 39095152)
- belnacasan inhibits the reaction [Selenium deficiency promotes the reaction [bisphenol A results in increased expression of IL1B protein]] (PMID 39095152)
- [bisphenol A co-treated with Selenium deficiency] results in increased expression of IL1B mRNA (PMID 37422542)
- [bisphenol A co-treated with Selenium deficiency] results in increased expression of IL1B protein (PMID 39095152)
- bisphenol A promotes the reaction [Selenium deficiency results in increased expression of IL1B mRNA] (PMID 39095152)
- bisphenol A promotes the reaction [Selenium deficiency results in increased expression of IL1B protein] (PMID 37422542, 39095152)
- Selenium deficiency promotes the reaction [bisphenol A results in increased expression of IL1B mRNA] (PMID 39095152)
- Selenium deficiency promotes the reaction [bisphenol A results in increased expression of IL1B protein] (PMID 39095152)
- ursodoxicoltaurine inhibits the reaction [bisphenol A promotes the reaction [Selenium deficiency results in increased expression of IL1B mRNA]] (PMID 39095152)
- ursodoxicoltaurine inhibits the reaction [bisphenol A promotes the reaction [Selenium deficiency results in increased expression of IL1B protein]] (PMID 39095152)
- ursodoxicoltaurine inhibits the reaction [Selenium deficiency promotes the reaction [bisphenol A results in increased expression of IL1B mRNA]] (PMID 39095152)
- ursodoxicoltaurine inhibits the reaction [Selenium deficiency promotes the reaction [bisphenol A results in increased expression of IL1B protein]] (PMID 39095152)
- bisphenol A promotes the reaction [Selenium deficiency results in increased expression of IL6 mRNA] (PMID 37422542)
- bisphenol A promotes the reaction [Selenium deficiency results in increased expression of IL6 protein] (PMID 37422542)
- [Aflatoxin B1 co-treated with Selenium deficiency] results in decreased expression of INF2 protein (PMID 33348051)
- [Aflatoxin B1 co-treated with Selenium deficiency] results in decreased expression of IQGAP2 protein (PMID 33348051)
- [Aflatoxin B1 co-treated with Selenium deficiency] results in decreased expression of IVD protein (PMID 33348051)
- [Aflatoxin B1 co-treated with Selenium deficiency] results in increased expression of KARS1 protein (PMID 33348051)
- [Aflatoxin B1 co-treated with Selenium deficiency] results in increased expression of KRT24 protein (PMID 33348051)
- [Aflatoxin B1 co-treated with Selenium deficiency] results in increased expression of KRT40 protein (PMID 33348051)
- [Aflatoxin B1 co-treated with Selenium deficiency] results in increased expression of KRT7 protein (PMID 33348051)
- [Aflatoxin B1 co-treated with Selenium deficiency] results in increased expression of LAD1 protein (PMID 33348051)
- [Aflatoxin B1 co-treated with Selenium deficiency] results in increased expression of LCMT1 protein (PMID 33348051)
- [Aflatoxin B1 co-treated with Selenium deficiency] results in decreased expression of LDHA protein (PMID 33348051)
- [Aflatoxin B1 co-treated with Selenium deficiency] results in decreased expression of LDHB protein (PMID 33348051)
- [Aflatoxin B1 co-treated with Selenium deficiency] results in increased expression of LIMA1 protein (PMID 33348051)
- [Aflatoxin B1 co-treated with Selenium deficiency] results in increased expression of LIMS2 protein (PMID 33348051)
- [Aflatoxin B1 co-treated with Selenium deficiency] results in increased expression of LMNA protein (PMID 33348051)
- [Aflatoxin B1 co-treated with Selenium deficiency] results in decreased expression of LNAT protein (PMID 33348051)
- [Aflatoxin B1 co-treated with Selenium deficiency] results in increased expression of LPP protein (PMID 33348051)
- [Aflatoxin B1 co-treated with Selenium deficiency] results in increased expression of LRP1 protein (PMID 33348051)
- [Aflatoxin B1 co-treated with Selenium deficiency] results in decreased expression of LRPPRC protein (PMID 33348051)
- [Aflatoxin B1 co-treated with Selenium deficiency] results in increased expression of LSM4 protein (PMID 33348051)
- [Aflatoxin B1 co-treated with Selenium deficiency] results in increased expression of LSP1P1 protein (PMID 33348051)
- [Aflatoxin B1 co-treated with Selenium deficiency] results in increased expression of LSS protein (PMID 33348051)
- [Aflatoxin B1 co-treated with Selenium deficiency] results in increased expression of LTA4H protein (PMID 33348051)
- [Aflatoxin B1 co-treated with Selenium deficiency] results in increased expression of LUM protein (PMID 33348051)
- [Aflatoxin B1 co-treated with Selenium deficiency] results in increased expression of LYN protein (PMID 33348051)
- [Aflatoxin B1 co-treated with Selenium deficiency] results in decreased expression of MAOB protein (PMID 33348051)
- [bisphenol A co-treated with Selenium deficiency] results in increased expression of MAP1LC3A protein (PMID 37683847)
- Selenium deficiency promotes the reaction [bisphenol A results in increased expression of MAP1LC3A mRNA] (PMID 35830335)
- Selenium inhibits the reaction [Cadmium results in increased expression of MAP1LC3A mRNA] (PMID 28994040)
- [bisphenol A co-treated with Selenium deficiency] results in increased expression of MAP1LC3B protein (PMID 37683847)
- [bisphenol A co-treated with Selenium deficiency] results in increased lipidation of and results in increased localization of MAP1LC3B protein (PMID 37683847)
- bisphenol A promotes the reaction [Selenium deficiency results in increased expression of MAP1LC3B mRNA] (PMID 35830335)
- Selenium analog inhibits the reaction [Cadmium Chloride results in increased expression of MAP1LC3B mRNA] (PMID 37860879)
- Selenium analog inhibits the reaction [Cadmium Chloride results in increased expression of MAP1LC3B protein] (PMID 37860879)
- Selenium deficiency promotes the reaction [bisphenol A results in increased expression of MAP1LC3B mRNA] (PMID 35830335)
- Selenium inhibits the reaction [Cadmium results in increased expression of MAP1LC3B mRNA] (PMID 28994040)
- [Aflatoxin B1 co-treated with Selenium deficiency] results in decreased expression of MARC1 protein (PMID 33348051)
- [Aflatoxin B1 co-treated with Selenium deficiency] results in increased expression of MARCKS protein (PMID 33348051)
- [Aflatoxin B1 co-treated with Selenium deficiency] results in decreased expression of MAT1A protein (PMID 33348051)
- [Aflatoxin B1 co-treated with Selenium deficiency] results in decreased expression of MCCC2 protein (PMID 33348051)
- [Aflatoxin B1 co-treated with Selenium deficiency] results in decreased expression of MDH1 protein (PMID 33348051)
- [Aflatoxin B1 co-treated with Selenium deficiency] results in decreased expression of ME1 protein (PMID 33348051)
- [Aflatoxin B1 co-treated with Selenium deficiency] results in increased expression of MFF protein (PMID 33348051)
- [bisphenol A co-treated with Selenium deficiency] results in increased expression of MFF mRNA (PMID 37683847)
- [bisphenol A co-treated with Selenium deficiency] results in increased expression of MFF protein (PMID 37683847)
- 2-(4-morpholinyl)-8-phenyl-4H-1-benzopyran-4-one promotes the reaction [[bisphenol A co-treated with Selenium deficiency] results in decreased expression of MFN1 mRNA] (PMID 37012668)
- 2-(4-morpholinyl)-8-phenyl-4H-1-benzopyran-4-one promotes the reaction [[bisphenol A co-treated with Selenium deficiency] results in decreased expression of MFN1 protein] (PMID 37012668)
- Acetylcysteine inhibits the reaction [[bisphenol A co-treated with Selenium deficiency] results in decreased expression of MFN1 mRNA] (PMID 37012668)
- Acetylcysteine inhibits the reaction [[bisphenol A co-treated with Selenium deficiency] results in decreased expression of MFN1 protein] (PMID 37012668)
- [bisphenol A co-treated with Selenium deficiency] results in decreased expression of MFN1 mRNA (PMID 37012668, 37683847)
- [bisphenol A co-treated with Selenium deficiency] results in decreased expression of MFN1 protein (PMID 37012668, 37683847)
- MIR215 affects the reaction [[bisphenol A co-treated with Selenium deficiency] results in decreased expression of MFN1 mRNA] (PMID 37012668)
- MIR215 affects the reaction [[bisphenol A co-treated with Selenium deficiency] results in decreased expression of MFN1 protein] (PMID 37012668)
- 2-(4-morpholinyl)-8-phenyl-4H-1-benzopyran-4-one promotes the reaction [[bisphenol A co-treated with Selenium deficiency] results in decreased expression of MFN2 mRNA] (PMID 37012668)
- 2-(4-morpholinyl)-8-phenyl-4H-1-benzopyran-4-one promotes the reaction [[bisphenol A co-treated with Selenium deficiency] results in decreased expression of MFN2 protein] (PMID 37012668)
- Acetylcysteine inhibits the reaction [[bisphenol A co-treated with Selenium deficiency] results in decreased expression of MFN2 mRNA] (PMID 37012668)
- Acetylcysteine inhibits the reaction [[bisphenol A co-treated with Selenium deficiency] results in decreased expression of MFN2 protein] (PMID 37012668)
- [bisphenol A co-treated with Selenium deficiency] results in decreased expression of MFN2 mRNA (PMID 37012668, 37683847)
- [bisphenol A co-treated with Selenium deficiency] results in decreased expression of MFN2 protein (PMID 37012668, 37683847)
- MIR215 affects the reaction [[bisphenol A co-treated with Selenium deficiency] results in decreased expression of MFN2 mRNA] (PMID 37012668)
- MIR215 affects the reaction [[bisphenol A co-treated with Selenium deficiency] results in decreased expression of MFN2 protein] (PMID 37012668)
- Selenium analog inhibits the reaction [Cadmium Chloride results in increased expression of MFN2 protein] (PMID 37860879)
- [Aflatoxin B1 co-treated with Selenium deficiency] results in increased expression of MIA2 protein (PMID 33348051)
- [Selenium deficiency co-treated with bisphenol A] results in decreased expression of MIR12222 (PMID 37422542)
- bisphenol A inhibits the reaction [Selenium deficiency results in increased expression of MIR148B protein] (PMID 37422542)
- [Selenium deficiency co-treated with bisphenol A] results in decreased expression of MIR1710 (PMID 37422542)
- bisphenol A inhibits the reaction [Selenium deficiency results in increased expression of MIR1747 protein] (PMID 37422542)
- [bisphenol A co-treated with Selenium deficiency] results in increased expression of MIR215 mRNA (PMID 37012668)
- MIR215 affects the reaction [[bisphenol A co-treated with Selenium deficiency] results in decreased expression of OPA1 mRNA] (PMID 37012668)
- MIR215 affects the reaction [[bisphenol A co-treated with Selenium deficiency] results in decreased expression of OPA1 protein] (PMID 37012668)
- MIR215 affects the reaction [[bisphenol A co-treated with Selenium deficiency] results in decreased expression of PIK3CA mRNA] (PMID 37012668)
- bisphenol A promotes the reaction [Selenium deficiency results in decreased expression of MIR26A1 protein] (PMID 37422542)
- bisphenol A inhibits the reaction [Selenium deficiency results in increased expression of MIR6641 protein] (PMID 37422542)
- bisphenol A inhibits the reaction [Selenium deficiency results in increased expression of MIR7442 protein] (PMID 37422542)
- bisphenol A inhibits the reaction [Selenium deficiency results in increased expression of MIR7467 protein] (PMID 37422542)
- bisphenol A promotes the reaction [Selenium deficiency results in increased expression of MLKL mRNA] (PMID 35461921, 37422542)
- bisphenol A promotes the reaction [Selenium deficiency results in increased expression of MLKL protein] (PMID 35461921, 37422542)
- Selenium deficiency promotes the reaction [bisphenol A results in increased expression of MLKL mRNA] (PMID 35461921, 35616291)
- Selenium deficiency promotes the reaction [bisphenol A results in increased expression of MLKL protein] (PMID 35461921, 35616291)
- [Aflatoxin B1 co-treated with Selenium deficiency] results in decreased expression of MPST protein (PMID 33348051)
- [Aflatoxin B1 co-treated with Selenium deficiency] results in decreased expression of MSRB1 protein (PMID 33348051)
- bisphenol A promotes the reaction [Selenium deficiency results in decreased expression of MSRB1 mRNA] (PMID 35830335)
- Selenium deficiency promotes the reaction [bisphenol A results in decreased expression of MSRB1 mRNA] (PMID 35830335)
- [Aflatoxin B1 co-treated with Selenium deficiency] results in decreased expression of MT4 protein (PMID 33348051)
- [Aflatoxin B1 co-treated with Selenium deficiency] results in decreased expression of MTHFD1 protein (PMID 33348051)
- [Aflatoxin B1 co-treated with Selenium deficiency] results in decreased expression of MTHFD1L protein (PMID 33348051)
- [Aflatoxin B1 co-treated with Selenium deficiency] results in increased expression of MTM1 protein (PMID 33348051)
- bisphenol A promotes the reaction [Selenium deficiency results in decreased expression of MTOR mRNA] (PMID 35830335)
- Selenium deficiency promotes the reaction [bisphenol A results in decreased expression of MTOR mRNA] (PMID 35830335)
- Selenium inhibits the reaction [Cadmium results in decreased expression of MTOR mRNA] (PMID 28994040)
- Selenium inhibits the reaction [Cadmium results in decreased expression of MTOR protein] (PMID 28994040)
- [Aflatoxin B1 co-treated with Selenium deficiency] results in decreased expression of MTP protein (PMID 33348051)
- [Aflatoxin B1 co-treated with Selenium deficiency] results in increased expression of MYH10 protein (PMID 33348051)
- [Aflatoxin B1 co-treated with Selenium deficiency] results in increased expression of MYH9 protein (PMID 33348051)
- [Aflatoxin B1 co-treated with Selenium deficiency] results in increased expression of MYL6 protein (PMID 33348051)
- [Aflatoxin B1 co-treated with Selenium deficiency] results in decreased expression of NADK2 protein (PMID 33348051)
- [Aflatoxin B1 co-treated with Selenium deficiency] results in increased expression of NAMPTP1 protein (PMID 33348051)
- [Aflatoxin B1 co-treated with Selenium deficiency] results in increased expression of NARS protein (PMID 33348051)
- [Aflatoxin B1 co-treated with Selenium deficiency] results in increased expression of NCSTN protein (PMID 33348051)
- [Aflatoxin B1 co-treated with Selenium deficiency] results in decreased expression of NDUFA10 protein (PMID 33348051)
- [Aflatoxin B1 co-treated with Selenium deficiency] results in decreased expression of NDUFA12 protein (PMID 33348051)
- [Aflatoxin B1 co-treated with Selenium deficiency] results in decreased expression of NDUFA7 protein (PMID 33348051)
- [Aflatoxin B1 co-treated with Selenium deficiency] results in decreased expression of NDUFA9 protein (PMID 33348051)
- [Aflatoxin B1 co-treated with Selenium deficiency] results in decreased expression of NDUFB5 protein (PMID 33348051)
- [bisphenol A co-treated with Selenium deficiency] results in decreased expression of NDUFB8 protein (PMID 37683847)
- [Aflatoxin B1 co-treated with Selenium deficiency] results in decreased expression of NDUFS8 protein (PMID 33348051)
- [Aflatoxin B1 co-treated with Selenium deficiency] results in decreased expression of NDUFV1 protein (PMID 33348051)
- [Aflatoxin B1 co-treated with Selenium deficiency] results in increased expression of NF1 protein (PMID 33348051)
- [Aflatoxin B1 co-treated with Selenium deficiency] results in increased expression of NID1 protein (PMID 33348051)
- [Aflatoxin B1 co-treated with Selenium deficiency] results in decreased expression of NIPSNAP1 protein (PMID 33348051)
- [Aflatoxin B1 co-treated with Selenium deficiency] results in decreased expression of NIPSNAP3A protein (PMID 33348051)
- Acetylcysteine inhibits the reaction [bisphenol A promotes the reaction [Selenium deficiency results in increased expression of NLRP3 mRNA]] (PMID 39095152)
- Acetylcysteine inhibits the reaction [bisphenol A promotes the reaction [Selenium deficiency results in increased expression of NLRP3 protein]] (PMID 39095152)
- Acetylcysteine inhibits the reaction [Selenium deficiency promotes the reaction [bisphenol A results in increased expression of NLRP3 mRNA]] (PMID 39095152)
- Acetylcysteine inhibits the reaction [Selenium deficiency promotes the reaction [bisphenol A results in increased expression of NLRP3 protein]] (PMID 39095152)
- belnacasan inhibits the reaction [bisphenol A promotes the reaction [Selenium deficiency results in increased expression of NLRP3 mRNA]] (PMID 39095152)
- belnacasan inhibits the reaction [bisphenol A promotes the reaction [Selenium deficiency results in increased expression of NLRP3 protein]] (PMID 39095152)
